A human disease entry

Genes
* IL4 (interleukin 4)
* IL4RA (interleukin 4 receptor)
* IL13 (interleukin 13)
* FCER1B (membrane spanning 4-domains A2)
* TNFA (tumor necrosis factor)
* ADAM33 (ADAM metallopeptidase domain 33)
* CD14 (CD14 molecule)
* HLA-DRB1 (major histocompatibility complex, class II, DR beta 1)
* HLA-DQB1 (major histocompatibility complex, class II, DQ beta 1)
* HLA-G (major histocompatibility complex, class I, G)
* ADRB2 (adrenoceptor beta 2)
* ALOX5 (arachidonate 5-lipoxygenase)
* CCL11 (C-C motif chemokine ligand 11)
* MUC7 (mucin 7, secreted)
* SCGB3A2 (secretoglobin family 3A member 2)
* (PAFAD) PLA2G7 (phospholipase A2 group VII)
* (ASRT1) PTGDR (prostaglandin D2 receptor)
* (ASRT5) IRAK3 (interleukin 1 receptor associated kinase 3)
* (ASRT7) CHI3L1 (chitinase 3 like 1)

Pathways
* Hematopoietic cell lineage (hsa04640)
* Th1 and Th2 cell differentiation (hsa04658)
* Th17 cell differentiation (hsa04659)
* Fc epsilon RI signaling pathway (hsa04664)
* Cytokine-cytokine receptor interaction (hsa04060)
* IL-17 signaling pathway (hsa04657)
* Antigen processing and presentation (hsa04612)

Networks
* Efferocytosis (nt06535)

Drugs
* Triamcinolone acetonide
* Dexamethasone
* Dexamethasone sodium phosphate
* Hydrocortisone
* Hydrocortisone sodium succinate
* Prednisolone
* Prednisolone sodium phosphate
* Prednisone
* Budesonide
* Beclomethasone dipropionate
* Methylprednisolone
* Methylprednisolone sodium succinate
* Methylprednisolone acetate
* Mometasone furoate
* Fluticasone propionate
* Fluticasone furoate
* Dupilumab
* Cortisone acetate
* Flunisolide
* Ciclesonide
* Salmeterol xinafoate and fluticasone propionate
* Metaproterenol sulfate
* Terbutaline sulfate
* Salmeterol xinafoate
* Formoterol fumarate
* Budesonide and formoterol fumarate dihydrate
* Mometasone furoate and formoterol fumarate
* Fluticasone furoate and vilanterol trifenatate
* Albuterol and budesonide
* Tiotropium bromide hydrate
* Theophylline
* Aminophylline hydrate
* Aminophylline dihydrate
* Theophylline and dextrose
* Zafirlukast
* Montelukast sodium
* Omalizumab
* Reslizumab
* Mepolizumab
* Benralizumab
* Tezepelumab
* Depemokimab
* Zileuton

The disease described above: Asthma
KEGG disease H00079
Category: Immune system disease

Asthma is a complex syndrome with many clinical phenotypes in both adults and children. Its major characteristics include a variable degree of airflow obstruction, bronchial hyperresponsiveness, and airway inflammation. Inhaled allergens encounter antigen presenting cells (APC) that line the airway. Upon recognition of the antigen and activation by APC, naive T cells differentiate into TH2 cells. Activated TH2 stimulate the formation of IgE by B cells. IgE molecules bind to IgE receptors located on mast cells. The crosslinking of mast-cell-bound IgE by allergens leads to the release of biologically active mediators (histamine, leukotrienes) by means of degranulation and, so, to the immediate symptoms of allergy. Mast cells also release chemotactic factors that contribute to the recruitment of inflammatory cells, particularly eosinophils, whose proliferation and differentiation from bone marrow progenitors is promoted by IL-5. The activation of eosinophils leads to release of toxic granules and oxygen free radicals that lead to tissue damage and promote the development of chronic inflammation.

Disease pathway maps
* Asthma (hsa05310)

Subgroups
* Platelet-activating factor acetylhydrolase deficiency (PAFAD)
* Asthma-related trait (ASRT)

Classification
* Human diseases in ICD-11 classification > 12 Diseases of the respiratory system > Certain lower respiratory tract diseases > CA23  Asthma
* Pathway-based classification of diseases > Cellular processes > nt06535  Efferocytosis

Comment
* Allergen:
* Furred pet (cat, dog)
* Dust mite
* Cockroach
* Rodent (rat, mouse)
* Mold
* Pollen (tree, grass, weed)

Cross-references
* ICD-11: CA23
* MeSH: D001249
* OMIM: 614278 600807 607277 611064 611960

References
* Warrier MR and Hershey GK. Asthma genetics: personalizing medicine. J Asthma 45:257-64 (2008) doi:10.1080/02770900801966180
* Busse WW and Lemanske RF Jr. Asthma. N Engl J Med 344:350-62 (2001) doi:10.1056/NEJM200102013440507
* Vercelli D. Discovering susceptibility genes for asthma and allergy. Nat Rev Immunol 8:169-82 (2008) doi:10.1038/nri2257
* Ober C and Hoffjan S. Asthma genetics 2006: the long and winding road to gene discovery. Genes Immun 7:95-100 (2006) doi:10.1038/sj.gene.6364284
* Drazen JM et al. Pharmacogenetic association between ALOX5 promoter genotype and the response to anti-asthma treatment. Nat Genet 22:168-70 (1999) doi:10.1038/9680
* Nicolae D et al. Fine mapping and positional candidate studies identify HLA-G as an asthma susceptibility gene on chromosome 6p21. Am J Hum Genet 76:349-57 (2005) doi:10.1086/427763
* Shin HD et al. Association of Eotaxin gene family with asthma and serum total IgE. Hum Mol Genet 12:1279-85 (2003) doi:10.1093/hmg/ddg142
* Kirkbride HJ et al. Genetic polymorphism of MUC7: allele frequencies and association with asthma. Eur J Hum Genet 9:347-54 (2001) doi:10.1038/sj.ejhg.5200642
* Kruse S et al. The Ile198Thr and Ala379Val variants of plasmatic PAF-acetylhydrolase impair catalytical activities and are associated with atopy and asthma. Am J Hum Genet 66:1522-30 (2000) doi:10.1086/302901
* Niimi T et al. A polymorphism in the human UGRP1 gene promoter that regulates transcription is associated with an increased risk of asthma. Am J Hum Genet 70:718-25 (2002) doi:10.1086/339272
* Oguma T et al. Role of prostanoid DP receptor variants in susceptibility to asthma. N Engl J Med 351:1752-63 (2004) doi:10.1056/NEJMoa031785
* Orsmark-Pietras C et al. Biological and genetic interaction between tenascin C and neuropeptide S receptor 1 in allergic diseases. Hum Mol Genet 17:1673-82 (2008) doi:10.1093/hmg/ddn058
* Balaci L et al. IRAK-M is involved in the pathogenesis of early-onset persistent asthma. Am J Hum Genet 80:1103-14 (2007) doi:10.1086/518259
* Ober C et al. Effect of variation in CHI3L1 on serum YKL-40 level, risk of asthma, and lung function. N Engl J Med 358:1682-91 (2008) doi:10.1056/NEJMoa0708801
* Stafforini DM et al. Deficiency of platelet-activating factor acetylhydrolase is a severity factor for asthma. J Clin Invest 103:989-97 (1999) PMID:10194471 [PAFAD]
